LYPD5 (Homo sapiens): relations recorded in Comparative Toxicogenomics Database
Gene-to-gene relations here were derived automatically, often by joining two papers through a shared chemical. They need not mean that one gene acts on the other.

LYPD5 is affected by 4,4'-sulfonyldiphenol [PMID 31601247]; Arsenic [PMID 32525701]; CGP 52608 [PMID 28238834]; Lactic Acid [PMID 30851411]; N(alpha)-methyl-L-tryptophan [PMID 31054353]; Resveratrol [PMID 23557933]; benzo[a]pyrene [PMID 27901495]; benzo[e]pyrene [PMID 30157460]; butanal [PMID 26079696]; calcitriol [PMID 16002434]; hydroquinone [PMID 31256213]; methapyrilene [PMID 30157460]; valproic acid [PMID 29154799].
LYPD5 is in a complex with RORA.